Olfr663 (MGI:MGI:3030497)
Organism: Mus musculus
Type: Gene Ontology causal activity model

Annotated activities:
- Or56b2j acts causally upstream of or within G protein-coupled receptor signaling pathway [PMID 14611657]
- Or56b2j acts causally upstream of or within sensory perception of smell [PMID 14611657]
- Or56b2j has olfactory receptor activity [PMID 14611657]
Other statements:
- Or56b2j (located in membrane) [PMID 14611657]